Atf7ip (MGI:MGI:1858965)
GO-CAM causal activity model. Organism: Mus musculus.

Annotated activities:
- Atf7ip has ATP hydrolysis activity [direct assay: PMID 10777215]
- Atf7ip acts causally upstream of or within negative regulation of transcription by RNA polymerase II [direct assay: PMID 10777215]
- Atf7ip has transcription corepressor activity [direct assay: PMID 10777215]
Other statements:
- Atf7ip (part of transcription regulator complex) [direct assay: PMID 10777215]